Reaction: H2O + [Pyruvate dehydrogenase (lipoamide)] phosphate <-> Phosphate + [Pyruvate dehydrogenase (lipoamide)] (SABIO-RK)

Rattus norvegicus: [pyruvate dehydrogenase (acetyl-transferring)]-phosphatase (EC 3.1.3.43), Pdp1 (O88483). Source: Probing a putative active site of the catalytic subunit of pyruvate dehydrogenase phosphatase 1 (PDP1c) by site-directed mutagenesis (PMID 15210124).
  - H2O + [Pyruvate dehydrogenase (lipoamide)] phosphate => Phosphate + [Pyruvate dehydrogenase (lipoamide)]; specific enz. activity 1.583e-05 mol s^-1 g^-1, concentration([Pyruvate dehydrogenase (lipoamide)] phosphate) 1 mg/ml, concentration(Enzyme) 0.015 mg/ml
  - [Pyruvate dehydrogenase (lipoamide)] phosphate + H2O => Phosphate + [Pyruvate dehydrogenase (lipoamide)]; concentration(Enzyme) 0.015 mg/ml, concentration([Pyruvate dehydrogenase (lipoamide)] phosphate) 1 mg/ml, specific enz. activity 6e-06 mol s^-1 g^-1